BglR regulon
Bacillus pumilus SAFR-032, RegPrecise 3

Biological process: Beta-glucosides utilization
Effector: Beta-glucoside-6-phosphate
Regulator family: GntR/Others
Regulator locus tag: BPUM_3663
Regulog: BglR - Bacillales
Regulator type: Transcription factor
Regulation mode: repressor
Size: 2 genes in 2 operons
Method: comparative genomics reconstruction; positions are relative to the first gene's start codon

Regulated operons:
Operon bglA
  Site: AATTGTGCCGGTATAATT at -92 (score 6.4)
  bglA (BPUM_3662): Aryl-phospho-beta-glucosidase (EC 3.2.1.86)
Operon bglR
  Site: AATTATACCGGCACAATT at -114 (score 6.4)
  bglR (BPUM_3663): Transcriptional regulator of beta-glucosidase, GntR family
